BRCA1: pathway-derived functional interactions
Reactome functional interaction network. Organism: Homo sapiens.

BRCA1 acts on [activation, catalysis, same complex, shared input] H2AX, SMC1A, SMC3.
BRCA1 acts on [activation, expression control] GADD45A.
BRCA1 acts on [activation] FANCA, FANCC, FANCD2, FANCE, FANCF, FANCG, FANCI, FANCL.
BRCA1 acts on [catalysis, inhibition, same complex, shared input] BARD1.
BRCA1 acts on [catalysis, same complex, shared input] H3-4, H4C1, REC8, SMC1B, STAG1, STAG2, STAG3, SYCP2, SYCP3, TP53.
BRCA1 acts on [catalysis, shared input] RPS27A, SUMO2, UBA52, UBB, UBC, UBE2I.
BRCA1 acts on [expression control, same complex, shared input] ATF2, ESR1, PCNA, RFC5, TIPIN, UBE2D3.
BRCA1 acts on [expression control, same reaction] AR.
BRCA1 acts on [expression control] AKR1B1, AREG, ASXL1, ATF7, BCL2, C11ORF54, C6ORF89, CAND1, CCNC, CCNT1, CDC20, CDC5L, CDK12, CEACAM1, CHAF1A, CREBZF, DCAF16, DCAF6, DDB2, ECHS1, EDRF1, ELK1, ERBB3, ERCC6L2, ETS1, FANK1, FUBP1, GPATCH3, GPBP1, HASPIN, HERC1, IGF1R, IRF8, LRSAM1, MAP2K2, MAPK14, MARCHF7, MBD4, MBTPS1, MED22, MEIOB, MMS22L, NCOA4, NR5A1, PAXBP1, PFN1, PLCG2, PMF1, PPP1R15A, PPP2CA, PPP4R3B, PURA, QRICH1, RBM15, RC3H2, RNF167, RXRB, SKA3, STAT3, STXBP4, SUPT5H, THAP1, UHRF2, WDR77, XPC, ZNF286A, ZZZ3.
BRCA1 acts on and is acted on by [activation, catalysis, same complex, shared input] CHEK2.
BRCA1 acts on and is acted on by [catalysis, expression control, same complex, shared input] RAD21.
BRCA1 inhibits (-) [inhibition] NFE2L2.
BRCA1 inhibits (-) and is acted on by [activation, expression control, inhibition] TBP.
BRCA1 is acted on by [activation, same complex, shared input] ATM, ATR, CDK4, RAD51C.
BRCA1 is acted on by [activation] CCNE1, CDK2, MND1, PSMC3IP, TEX15.
BRCA1 is acted on by [catalysis, same complex, shared input] BLM, PIAS4, RMI1, RMI2, TOP3A.
BRCA1 is acted on by [catalysis] EME1, ERCC1, ERCC4, GEN1, MUS81, PIAS1, RNF4, RTEL1, SLX1A, SLX4, SPIDR.
BRCA1 is acted on by [expression control, same reaction] FOXA1, MAX, MYC.
BRCA1 is acted on by [expression control] ATF1, BHLHE40, CCNT2, CEBPB, CHD2, CREB1, CTCF, CTCFL, E2F1, E2F4, E2F6, EGR1, EP300, ETS2, FOSL2, FOXA2, GABPA, GATA1, GATA2, HDAC2, HEY1, HNF4A, HNF4G, HSF1, JUN, JUNB, JUND, MAFF, MAFK, MXI1, NFYA, NFYB, REST, RFX5, RXRA, SIN3A, SIX5, SMARCB1, SP1, SPI1, SRF, STAT1, TAF1, TAL1, TCF12, TCF7L2, USF1, USF2, YY1.
BRCA1 is functionally linked, without direction, to [same complex, same reaction, shared input] FIGNL1, FIRRM, PALB2.
BRCA1 is functionally linked, without direction, to [same complex, shared input] ABRAXAS1, ATRIP, AURKA, BABAM1, BABAM2, BRCA2, BRCC3, BRIP1, CHEK1, CLSPN, CSTF1, DMC1, DNA2, EXO1, HERC2, HUS1, KAT5, MDC1, MRE11, NBN, NF1, NSD2, POU2F1, RAD1, RAD17, RAD50, RAD51, RAD51AP1, RAD51B, RAD51D, RAD52, RAD9A, RAD9B, RBBP8, RFC2, RFC3, RFC4, RHNO1, RNF168, RNF8, RPA1, RPA2, RPA3, SEM1, TIMELESS, TOPBP1, TP53BP1, UBE2L3, UBE2N, UBE2V2, UBXN1, UIMC1, WRN, XRCC2, XRCC3.
BRCA1 is functionally linked, without direction, to [same complex] CTBP1.
BRCA1 is functionally linked, without direction, to [same reaction] AMER1, CDKN1A, CUL3, DPP3, KEAP1, MAPK3, RBX1, SQSTM1, TREX2.
BRCA1 is functionally linked, without direction, to [shared input] PAXIP1, RIF1, SUMO1, SUMO3.
BRCA1 is inhibited by (-) [inhibition, same complex, shared input] BAP1.